PDPK1
Type: protein
Organism: Homo sapiens
Identifier: O15530
Protein name: 3-phosphoinositide-dependent protein kinase 1

Targets:
PDPK1 up-regulates the activity of AKT (protein family) by phosphorylation at Thr308. PMID 15718470, PMID 15743829, PMID 10226025, PMID 9512493, PMID 12808134
PDPK1 up-regulates AKT (protein family) by phosphorylation. PMID 21798082
PDPK1 up-regulates AKT1 by phosphorylation at Ser473, Thr308. PMID 10226025, PMID 21798082, PMID 12167717, PMID 12808134
PDPK1 up-regulates the activity of AKT1 by phosphorylation at Thr308. PMID 19951971, PMID 15718470
PDPK1 up-regulates the activity of AKT2 by phosphorylation at Thr309, Ser474. PMID 9512493, PMID 15743829
PDPK1 up-regulates AKT3 by phosphorylation at Thr305. PMID 9512493
PDPK1 up-regulates CARD11 by phosphorylation. PMID 15802604
PDPK1 up-regulates the activity of IKBKB by phosphorylation at Ser181. PMID 16207722
PDPK1 up-regulates the activity of MAP2K1 by phosphorylation at Ser222. PMID 15175348
PDPK1 up-regulates MAP2K2 by phosphorylation at Ser226. PMID 15175348
PDPK1 up-regulates MEK1/2 (protein family) by phosphorylation. PMID 15175348
PDPK1 up-regulates the activity of MEK1/2 (protein family) by phosphorylation. PMID 15175348
PDPK1 up-regulates the activity of OXTR by phosphorylation. PMID 35104164
PDPK1 up-regulates the activity of PAK1 by phosphorylation at Thr423. PMID 10995762
PDPK1 up-regulates the activity of PDPK1 by phosphorylation at Ser241. PMID 11481331, PMID 10455013
PDPK1 up-regulates the activity of PGK1 by phosphorylation at Thr243. PMID 30029001
PDPK1 up-regulates PKN1 by phosphorylation at Thr774. PMID 10753910
PDPK1 up-regulates PKN2 by phosphorylation at Thr816. PMID 10753910
PDPK1 up-regulates the activity of PLK1 by phosphorylation. PMID 23887393
PDPK1 up-regulates PRKCA by phosphorylation. PMID 15209375
PDPK1 up-regulates PRKCB by phosphorylation at Thr500. PMID 15209375, PMID 17115692
PDPK1 up-regulates the activity of PRKCD by phosphorylation at Thr507. PMID 9748166
PDPK1 up-regulates PRKCE by phosphorylation at Thr566. PMID 11964154
PDPK1 up-regulates PRKCG by phosphorylation. PMID 15209375
PDPK1 up-regulates the activity of PRKCH by phosphorylation. PMID 12223477
PDPK1 up-regulates PRKCQ by phosphorylation. PMID 15802604
PDPK1 up-regulates PRKCZ by phosphorylation at Thr410. PMID 11141077
PDPK1 up-regulates the activity of RAF1 by phosphorylation. PMID 29575487
PDPK1 up-regulates the activity of RPS6K (protein family) by phosphorylation at Ser221. PMID 10480933
PDPK1 up-regulates the activity of RPS6KA1 by phosphorylation at Ser221. PMID 10480933
PDPK1 up-regulates RPS6KA3 by phosphorylation at Ser227. PMID 19956600, PMID 10480933
PDPK1 up-regulates RPS6KB1 by phosphorylation at Thr412, Thr252. PMID 9445476, PMID 19864428
PDPK1 up-regulates the activity of RPS6KB1 by phosphorylation at Thr252. PMID 9445476
PDPK1 up-regulates the activity of RPS6KB2 by phosphorylation at Thr388, Ser370, Thr228. PMID 11733037
PDPK1 up-regulates RPS6KB2 by phosphorylation at Thr228. PMID 15209375, PMID 9445476
PDPK1 up-regulates SGK1 by phosphorylation at Thr256. PMID 12387817, PMID 10191262, PMID 15209375
PDPK1 up-regulates the activity of SGK1 by phosphorylation at Thr256, Ser422. PMID 10191262
PDPK1 up-regulates the activity of SGK2 by phosphorylation at Ser416, Thr193. PMID 10548550
PDPK1 up-regulates SGK2 by phosphorylation. PMID 15209375
PDPK1 up-regulates the activity of SGK3 by phosphorylation at Ser486, Thr320. PMID 10548550
PDPK1 up-regulates SGK3 by phosphorylation at Thr320. PMID 16790420, PMID 15209375
PDPK1 up-regulates the activity of TSSK3 by phosphorylation at Thr168. PMID 16336268
PDPK1 down-regulates the activity of AHCYL1 by phosphorylation at Ser68. PMID 17635105
PDPK1 down-regulates the activity of ITGB3 by phosphorylation at Thr779. PMID 10896934
PDPK1 destabilizes PDPK1 by phosphorylation at Ser241. PMID 12177059
PDPK1 acts, with unknown effect, on PDPK1 by phosphorylation at Ser410, Ser25, Ser396, Ser393. PMID 10455013